# Ximelagatran Predicted Metabolism Pathway (SMP0174693, PW176371)

Organism: Homo sapiens
Category: Metabolite Pathway / Metabolic

## Proteins
Cytochrome P450 3A4 (CYP3A4, P08684)

## Compounds and other labels in the diagram
Liver; Ximelagatran

## Summary
Metabolites of Ximelagatran are predicted with biotransformer.

## References
PMID 35536252, PMID 11181494, PMID 3460094, PMID 3267210